Curated chemical-gene interactions, Comparative Toxicogenomics Database
Organism: Mus musculus

The compound results in increased expression of mRNA:
- Csnk2a1, Lrp1, Ubc (PMID 39714734)

The compound results in decreased expression of mRNA:
- Mark2 (PMID 39714734)

The compound results in increased expression of protein:
- Tgfbr2 (PMID 39714734)

Interactions in context:
- the compound inhibits the reaction [Carbon Tetrachloride results in increased expression of ACTA2 protein] (PMID 31816328)
- the compound inhibits the reaction [Carbon Tetrachloride results in increased expression of AREG mRNA] (PMID 32996673)
- the compound inhibits the reaction [Carbon Tetrachloride results in increased expression of CCN2 mRNA] (PMID 32996673)
- the compound inhibits the reaction [Carbon Tetrachloride results in increased expression of CCND1 mRNA] (PMID 31816328)
- the compound inhibits the reaction [Carbon Tetrachloride results in increased expression of CCND1 protein] (PMID 31816328)
- the compound inhibits the reaction [Carbon Tetrachloride results in increased expression of CCND2 mRNA] (PMID 31816328)
- the compound inhibits the reaction [Carbon Tetrachloride results in increased expression of CCND2 protein] (PMID 31816328)
- the compound inhibits the reaction [Carbon Tetrachloride results in increased expression of COL1A1 mRNA] (PMID 31816328)
- the compound inhibits the reaction [Carbon Tetrachloride results in increased expression of DES protein] (PMID 31816328)
- the compound inhibits the reaction [Carbon Tetrachloride results in increased expression of EPCAM mRNA] (PMID 32996673)
- the compound inhibits the reaction [Carbon Tetrachloride results in increased expression of GLI1 mRNA] (PMID 31816328)
- the compound inhibits the reaction [Carbon Tetrachloride results in increased expression of GLI1 protein] (PMID 31816328)
- the compound inhibits the reaction [Carbon Tetrachloride results in increased expression of GLI2 mRNA] (PMID 31816328)
- the compound inhibits the reaction [Carbon Tetrachloride results in increased expression of GLI2 protein] (PMID 31816328, 32996673)
- the compound inhibits the reaction [Carbon Tetrachloride results in increased expression of KRT19 mRNA] (PMID 32996673)
- the compound inhibits the reaction [Carbon Tetrachloride results in increased expression of LAMA1 mRNA] (PMID 31816328)
- the compound inhibits the reaction [Carbon Tetrachloride results in increased expression of MKI67 protein] (PMID 31816328)
- the compound inhibits the reaction [Carbon Tetrachloride results in increased expression of MYC mRNA] (PMID 31816328)
- the compound inhibits the reaction [Carbon Tetrachloride results in increased expression of PTCH1 mRNA] (PMID 31816328)
- the compound inhibits the reaction [Carbon Tetrachloride results in increased expression of SMO mRNA] (PMID 31816328)
- the compound inhibits the reaction [Carbon Tetrachloride results in increased expression of SMO protein] (PMID 31816328)
- the compound inhibits the reaction [Carbon Tetrachloride results in increased expression of SOX9 mRNA] (PMID 32996673)
- the compound inhibits the reaction [Carbon Tetrachloride results in increased expression of YAP1 mRNA] (PMID 32996673)
- the compound inhibits the reaction [Carbon Tetrachloride results in increased expression of YAP1 protein] (PMID 32996673)

Effects on cell and tissue processes:
- the compound inhibits the reaction [Carbon Tetrachloride results in increased cell population proliferation], in Hepatic Stellate Cells (PMID 31816328)
- the compound inhibits the reaction [Carbon Tetrachloride results in increased collagen fibril organization], in Liver (PMID 31816328)
- the compound inhibits the reaction [Carbon Tetrachloride affects mitotic cell cycle process], in Liver (PMID 31816328)

Compound: GANT 61 (MeSH C551027)
